Pathway: XMP biosynthesis via salvage pathway
Organism: Staphylococcus aureus (strain MW2)

Class: Purine metabolism

Sub-pathway: XMP from xanthine
Step 1 of 1: Xanthine phosphoribosyltransferase, gene xpt (MW0364), UniProt Q7A1T6, EC 2.4.2.22
  XMP + diphosphate = xanthine + 5-phospho-alpha-D-ribose 1-diphosphate [RHEA:10800]
  Location: Cytoplasm
  Function: Converts the preformed base xanthine, a product of nucleic acid breakdown, to xanthosine 5'-monophosphate (XMP), so it can be reused for RNA or DNA synthesis.
  Evidence for the pathway: by sequence model
